Organism: Mus musculus
Assembly: Heterotetramer

Components:
tetra-mu3-sulfido-tetrairon (CHEBI:49883), 1 copy
Prim1 (DNA primase small subunit, UniProt P20664), 1 copy
Pola1 (DNA polymerase alpha catalytic subunit, UniProt P33609), 1 copy
Prim2 (DNA primase large subunit, UniProt P33610), 1 copy
Pola2 (DNA polymerase alpha subunit B, UniProt P33611), 1 copy

EC: 2.7.7.7
Rhea reactions: RHEA:22508
Evidence: physical interaction evidence used in manual assertion (ECO:0000353); intact:EBI-848981
References: PMID 10523676, PMID 12806117

Complex: DNA polymerase alpha:primase complex
Complex Portal accession: CPX-2088
Also called: DPOLA-DPOA2-PRI1-PRI2 complex; Alpha DNA polymerase:primase complex; heterotetrameric polymerase alpha holoenzyme; pol-prim; primosome; Pol alpha-primase complex; polymerase alpha-primase complex

Initiates DNA replication by synthesizing short RNA primers on the leading and lagging strand templates in a minimum of five steps: template binding, NTP binding, dinucleotide formation, extension to a functional RNA primer, and primer transfer to the POLA catalytic site for elongation into hybrid primers of about 35 nucleotides.

Gene Ontology: alpha DNA polymerase:primase complex (GO:0005658); DNA-directed 5'-3' RNA polymerase activity (GO:0003899); DNA replication initiation (GO:0006270); single-stranded DNA binding (GO:0003697)